Cellular proteostasis
Homo sapiens pathway, WikiPathways WP4918
Classified as: translation pathway; protein folding pathway

In order to maintain protein homeostasis and cell function, cells are constantly synthesizing as well as degrading proteins. This is especially important when proteins are misfolded, due to extra- or intracellular stress or a genetic mutation, as this is the basis for many diseases. This pathway shows the major events which are involved in proteostasis.

How the pathway is wired:
- Protein synthesis leads to Folding intermediate (catalysed by PFDN3 (VBP1):PFDN1:PFDN4:PFDN5:PFDN6:PFDN2 complex, (Hsp40, Hsp70 (HSPA7)))
- Folding intermediate leads to Native protein (catalysed by (Hsp40, Hsp70 (HSPA7)), Hsp90)
- Folding intermediate leads to Aggregates
- Folding intermediate leads to Misfolded state
- Native protein is converted to Misfolded state
- Native protein leads to [Degradation via UPS]
- Misfolded state leads to Aggregates
- Misfolded state leads to Stress response; HSR ([UPR]) (catalysed by Hsp90, Hsp70 (HSPA7); promoted by Aggregates; dashed line)
- Misfolded state leads to [Degradation via UPS] (catalysed by Hsp90, (Hsp110, Hsp40, Hsp70 (HSPA7)), CHIP)
- Aggregates leads to [Degradation via autophagy]
- Aggregates leads to Aggresome (catalysed by CHIP, Hsp70 (HSPA7))
- Aggregates leads to Misfolded state (catalysed by (Hsp110, Hsp40, Hsp70 (HSPA7)))

Members (11): VBP1, PFDN1, Hsp110, Hsp40, Hsp90, CHIP, HSPA7, PFDN4, PFDN5, PFDN6, PFDN2

Linked pathways: Degradation via autophagy; Degradation via UPS; UPR
Diagram labels: Prefoldin; Mutations; Stress; Stress signaling
References:
- Klaips CL et al. (2018) Pathways of cellular proteostasis in aging and disease. J Cell Biol. PMID 29127110
- Sahlan M et al. (2018) Prefoldin, a jellyfish-like molecular chaperone: functional cooperation with a group II chaperonin and beyond. Biophys Rev. PMID 29427249